Type: synthetic organic

Targets:
ALK receptor tyrosine kinase [ALK] (inhibitor, inhibition; pIC50 8.7; human; PMID 22564207)
checkpoint kinase 2 [CHEK2] (inhibitor, inhibition; pIC50 7.5; human; PMID 22564207)
FER tyrosine kinase [FER] (inhibitor, inhibition; pIC50 7.1; human; PMID 22564207)
FES proto-oncogene, tyrosine kinase [FES] (inhibitor, inhibition; pIC50 7.0; human; PMID 22564207)
NUAK family kinase 1 [NUAK1] (inhibitor, inhibition; pIC50 7.6; human; PMID 22564207)
ribosomal protein S6 kinase A2 [RPS6KA2] (inhibitor, inhibition; pIC50 8.1; human; PMID 22564207)
ribosomal protein S6 kinase A3 [RPS6KA3] (inhibitor, inhibition; pIC50 7.9; human; PMID 22564207)
ribosomal protein S6 kinase A6 [RPS6KA6] (inhibitor, inhibition; pIC50 7.7; human; PMID 22564207)

Ligand: compound 25b [PMID: 22564207]